Kiz (MGI:MGI:2684960)
GO-CAM causal activity model. Organism: Mus musculus.

Other statements:
- Kiz (located in cytoplasm (part of male germ cell)) [PMID 18423593]